Pathway figure: Wnt/Beta-Catenin signaling pathway in hepatocellular carcinoma: pathogenic role and therapeutic target
Paper: Wnt/β-Catenin signaling pathway in hepatocellular carcinoma: pathogenic role and therapeutic target. Zekun Zhao, et al. Front Oncol. 2024;14(NA). PMC11022604, F2
Candidate Homo sapiens genes, from OCR of the figure and alias matching: WNT1, WNT2, WNT2B, WNT3, WNT3A, WNT4, WNT6, WNT7A, WNT7B, WNT8A, WNT8B, WNT9A, WNT9B, WNT10A, WNT10B, WNT11, WNT16, WNT5A, WNT5B, BMP1, PRCP, PGPEP1, FZD1, FZD10, FZD2, FZD3, FZD4, FZD5, FZD6, FZD7, FZD8, FZD9, AKT1, RAC1, RAC2, RAC3, RHOG, MAPK8, MAPK9, MAPK10, DVL1, DVL1P1, DVL2, DVL3, GNAO1, GNAI1, GNAI2, GNAI3, GNAT1, GNAT2, GNAT3, GNAZ, GNAS, GNAL, GNAQ, GNA11, GNA14, GNA15, GNA12, GNA13, HSPG2, PLCE1, PLCZ1, PLCB1, PLCB2, PLCB3, PLCB4, PLCD1, PLCD3, PLCD4, PLCG1, PLCG2, RHOA, ROCK1, ROCK2, PRRT2, PRKCA, PRKCB, PRKCD, PRKCE, PRKCG, PRKCH, PRKCI, PRKCQ, PRKCZ, PRKD3, CAMK2G, PPP3CA, NUP214, CABIN1, JUN, FOS, FOSB, JUNB, JUND, NFKB1, CREB1, CREB3, CREB5, CREB3L1, CREB3L2, CREB3L3, CREB3L4, CREM, ATF1, ATF2, NFATC1, NFATC2, NFATC3, NFATC4, NFAT5

Caption: Non−canonical Wnt signaling pathway
